# Sprodiamide (USAN/INN)
KEGG drug D05913

[Properties]
Formula: C16H26N5O8. Dy
Exact mass: 580.1073
Mol weight: 578.91

[Efficacy]
Diagnostic aid (paramagnetic)

[Cross-references]
CAS: 128470-17-7
PubChem: 47207571
LigandBox: D05913
